Organism: Mycolicibacterium smegmatis (strain ATCC 700084 / mc(2)155) (Mycobacterium smegmatis)

Sub-pathway: L-isoleucine from 2-oxobutanoate
Step 1 of 4: Acetolactate synthase small subunit, gene ilvH (MSMEG_2373), UniProt A0QUX7, EC 2.2.1.6
  2 pyruvate + H(+) = (2S)-2-acetolactate + CO2 [RHEA:25249]
Step 2 of 4: Ketol-acid reductoisomerase (NADP(+)), gene ilvC (MSMEG_2374), UniProt A0QUX8, EC 1.1.1.86
  (2R)-2,3-dihydroxy-3-methylbutanoate + NADP(+) = (2S)-2-acetolactate + NADPH + H(+) [RHEA:22068]
  (2R,3R)-2,3-dihydroxy-3-methylpentanoate + NADP(+) = (S)-2-ethyl-2-hydroxy-3-oxobutanoate + NADPH + H(+) [RHEA:13493]
  Cofactors: Mg(2+)
  Function: Involved in the biosynthesis of branched-chain amino acids (BCAA). Catalyzes an alkyl-migration followed by a ketol-acid reduction of (S)-2-acetolactate (S2AL) to yield (R)-2,3-dihydroxy-isovalerate. In the isomerase reaction, S2AL is rearranged via a Mg-dependent methyl migration to produce 3-hydroxy-3-methyl-2-ketobutyrate (HMKB). In the reductase reaction, this 2-ketoacid undergoes a metal-dependent reduction by NADPH to yield (R)-2,3-dihydroxy-isovalerate.
  Evidence for the pathway: by sequence model
Step 4 of 4: Branched-chain-amino-acid aminotransferase, gene ilvE (MSMEG_4276), UniProt A0R066, EC 2.6.1.42
  L-isoleucine + 2-oxoglutarate = (S)-3-methyl-2-oxopentanoate + L-glutamate [RHEA:24801]
  L-valine + 2-oxoglutarate = 3-methyl-2-oxobutanoate + L-glutamate [RHEA:24813]
  L-leucine + 2-oxoglutarate = 4-methyl-2-oxopentanoate + L-glutamate [RHEA:18321]
  Cofactors: pyridoxal 5'-phosphate
  Regulation: Inhibited by ammonium sulfate at millimolar concentrations and by O-benzylhydroxylamine (Obe).

Pathway: L-isoleucine biosynthesis (amino-acid biosynthesis) in Mycolicibacterium smegmatis (strain ATCC 700084 / mc(2)155) (Mycobacterium smegmatis).
